Cidofovir Drug Metabolism Action Pathway (SMP0142827, PW144495)

Organism: Homo sapiens
Category: Metabolite Pathway / Drug Action

Compounds and other labels in the diagram:
Cidofovir